Reaction catalysed:
- a 28S rRNA containing guanosine-adenosine pair + H2O = an [RNA fragment]-3'-adenosine-3'-phosphate + a 5'-a hydroxy-guanosine-3'-[RNA fragment]
Cofactors recorded on its proteins: Mg(2+) (1)

Swiss-Prot proteins (2 in 2 organisms):
- Aspergillus giganteus: sar (P00655)
- Cyclocybe aegerita (Black poplar mushroom) (Agrocybe aegerita): AGT1 (C0HLG3)

This is EC 4.6.1.23, ribotoxin.
Other names: alpha-sarcin; rRNA endonuclease
Class: Lyases (EC 4.-.-.-) > Phosphorus-oxygen lyases (EC 4.6.-.-) > Phosphorus-oxygen lyases (EC 4.6.1.-)
Comments:
- Ribotoxins are rRNA endonucleases that catalyze the cleavage of the phosphodiester bond between guanosine and adenosine residues at one specific position in 28S rRNA.
- The enzyme secreted by Aspergillus giganteus specifically cleaves rat 28S rRNA between G(4325) and A(4326) and displays cytotoxic activity toward animal cells.
- It can also act on bacterial rRNAs.
- The enzyme catalyzes a two-stage endonucleolytic cleavage.
- The first reaction produces 5'-hydroxy-phosphooligonucletides and 3'-phosphooligonucleotides ending with 2',3'-cyclic phosphodiester, which are released from the enzyme.
- The enzyme then hydrolyzes these cyclic compounds in a second reaction that takes place only when all the susceptible 3',5'-phosphodiester bonds have been cyclised.
- The second reaction is a reversal of the first reaction using the hydroxyl group of water instead of the 5'-hydroxyl group of ribose.
- The overall process is that of a phosphorus-oxygen lyase followed by hydrolysis to form the 3'-nucleotides.
- Formerly EC 3.1.27.10.
